Delayed Sleep Phase Syndrome
Organism: Homo sapiens
Source: DisGeNet, disease

Members (5):
1. AANAT, BHLHE40, CRY1, NFIL3, RORC